# HSF4 (heat shock transcription factor 4)

Organism: Homo sapiens
Source: PhosphoSitePlus regulatory sites

Modified sites with a known effect (4):
- K206 ubiquitylation: GPSNAGGkRKLSLML | function: protein degradation | PMID 26319152
- K293 sumoylation: EKGLALLkEEPASPG | function: sumoylation | process: transcription, inhibited | note: SUMO-2 modification was induced by heat stress; sumoylation is depenedent on S298  phosphorylation | PMID 16371476
- S298 phosphorylation: LLKEEPAsPGGDGEA | function: sumoylation; protein stabilization; molecular association, regulation; activity, inhibited | process: transcription, inhibited | protein binding: DAXX (induced) | PMID 16371476; 20620219; 30316871
- T471 phosphorylation: LGLPGALtIYSTPES | function: protein stabilization; ubiquitination; intracellular localization | process: transcription, induced | protein binding: KPNB1 (disrupted) | note: upregulation of alpha-beta-crystaline and Hsp25, nuclear localization, T471A mutant promotes degradation via ubiquitin-proteasome. | PMID 24361130

Protein type: Cell development/differentiation; DNA-binding; Transcription, coactivator/corepressor
UniProt: Q9ULV5
